Left side:
- 2 x N(delta)-hydroxy-N(omega)-methyl-N(omega)-nitroso-L-citrulline [Nδ-hydroxy-Nω-methyl-Nω-nitroso-L-citrulline zwitterion]: CHEBI:143209; formula C7H14N4O5, charge 0; SMILES CN(N=O)C(=O)N(O)CCC[C@H]([NH3+])C(=O)[O-]
- AH2 [hydrogen donor]: CHEBI:17499; formula H2R, charge 0; SMILES [H]*[H]
Right side:
- 2 x N(delta)-hydroxy-N(omega)-methyl-L-citrulline [Nδ-hydroxy-Nω-methyl-L-citrulline zwitterion]: CHEBI:143210; formula C7H15N3O4, charge 0; SMILES CNC(=O)N(O)CCC[C@H]([NH3+])C(=O)[O-]
- 2 x nitric oxide: CHEBI:16480; formula NO, charge 0; SMILES [N]=O
- A [hydrogen acceptor]: CHEBI:13193; formula R, charge 0; SMILES *
Reaction SMILES (left to right): CN(N=O)C(=O)N(O)CCC[C@H]([NH3+])C(=O)[O-].CN(N=O)C(=O)N(O)CCC[C@H]([NH3+])C(=O)[O-].[H]*[H]>>CNC(=O)N(O)CCC[C@H]([NH3+])C(=O)[O-].CNC(=O)N(O)CCC[C@H]([NH3+])C(=O)[O-].[N]=O.[N]=O.*
Status: approved, chemically balanced.

Enzymes curated in Swiss-Prot (1 proteins, 1 organisms):
- Streptomyces achromogenes subsp. streptozoticus: sznF, Nitrosourea synthase (A0A411MR89; physiological direction left-to-right; experimental; PMID:30728519)

Literature: PMID:33468680, PMID:30728519, PMID:30763082, PMID:32511919, PMID:34004115

These participants make up RHEA:69068: 2 N(delta)-hydroxy-N(omega)-methyl-N(omega)-nitroso-L-citrulline + AH2 = 2 N(delta)-hydroxy-N(omega)-methyl-L-citrulline + 2 nitric oxide + A
Cross-references: MetaCyc RXN-22537
Comment: This reaction can occur spontaneously
